EC 2.4.1.57: phosphatidylinositol alpha-mannosyltransferase (BRENDA)
Class: Transferases > Glycosyltransferases > Hexosyltransferases
deleted, Newer studies have shown that this is catalysed by two independent activities now covered by EC 2.4.1.345, phosphatidyl-myo-inositol alpha-mannosyl transferase and EC 2.4.1.346, phosphatidyl-myo-inositol dimannoside synthase